Ferroptosis in ischemic stroke: Animal models and mechanisms
Ferroptosis in ischemic stroke: Animal models and mechanisms. Qing-Zhang Tuo, et al. Zool Res. 2024 Nov 18;45(6). PMC11668946, F1

Possible ferroptosis signaling pathway after cerebral ischemiaAfter cerebral ischemia, energy deficiency leads to impaired clearance of excitatory neurotransmitters in synaptic gaps, increasing the concentration of neurotransmitters such as glutamate, stimulating AMPA receptor activation, and mediating Na + influx. The increase in intracellular Na + leads to the conversion of prothrombin into active thrombin, thereby inducing the phosphorylation and activation of calcium-dependent cytosolic phospholipase A2α (cPLA2α). In addition, prothrombin in the blood may enter the brain through blood-brain barrier (BBB) disruption and be converted into thrombin, mediating cPLA2α activation by increasing cytoplasmic free Ca 2+. cPLA2α can cleave arachidonic acid (AA) at the sn-2 position of glycerophospholipids in the cell membrane. Subsequently, AA is converted to AA-CoA under catalysis of acyl-CoA synthetase long-chain family member 4 (ACSL4) and immediately incorporated into membrane phospholipids by lysophosphatidylcholine acyltransferase 3 (LPCAT3) to form AA-containing phospholipids (PL-AA). Under the catalysis of arachidonate 15-lipoxygenase (ALOX15) and Fenton reaction, PL-AA undergoes oxidation to produce biologically active lipid peroxides, which ultimately participate in ferroptosis. Glutathione peroxidase 4 (GPx4) can reduce lipid hydroperoxides (L-OOH) to lipid alcohols (L-OH). High concentrations of extracellular glutamate inhibit cysteine uptake, thereby limiting the biosynthesis of glutathione (GSH). GPx4 is inactivated due to a lack of necessary substrates, further leading to the accumulation of toxic lipid peroxides and ferroptosis. In addition, the decrease in soluble tau protein after cerebral ischemia inhibits the transport of amyloid precursor protein (APP) to the surface of neuronal membranes, blocking the interaction between APP and ferroportin (Fpn), and prevents the neuronal transfer of Fe 2+, leading to toxic intracellular accumulation of Fe 2+ and ultimately ferroptosis. (Created with BioRender.com). GCL: glutamate-cysteine ligase. GSS: glutathione synthetase. GSSG: Oxidized glutathione. GPCR: G protein-coupled receptor. ER: Endoplasmic reticulum

Possible Homo sapiens genes, matched automatically to the figure's text: APP, SLC7A11, ACSL4, GSS, LPCAT3, GPX4, PLAA, ALOX15, SLC3A2
